Targets of TOM1
Saccharomyces cerevisiae S288C, Saccharomyces Genome Database

Regulator gene: YDR457W, E3 ubiquitin-protein ligase TOM1

Targets (1):
- YRA1 (YDR381W), RNA-binding protein YRA1: Western blot
